# Cort (made or released through Cyp11b2+Cyp11b1)
Organism: Mus musculus

Receptors in cell-cell communication lists:
- Nr3c1 (Glucocorticoid receptor): listed by CellChatDB v2; Cort signalling; non-protein signaling; PMID 28116713
- Nr3c2 (Mineralocorticoid receptor): listed by CellChatDB v2; Cort signalling; non-protein signaling; PMID 28116713